Curated chemical-gene interactions, Comparative Toxicogenomics Database
Organism: Mus musculus

The compound results in increased expression of mRNA:
- Arf3, Atp1a2, Atp1b2, Camk2g, Cdk5r1, Cplx1, Cplx2, Dnajc5, Gria2, Grin1, Napb, Nsf, Ppp3ca, Rab11b, Rab3a, Rab6b, Snca, Sncb, Stx1a, Stxbp1, Sv2a, Syn1, Syn2, Syngr1, Syp, Syt11, Syt13, Ttc3, Vamp1, Vamp2 (PMID 17654050)
- Aspm, Aurka, Birc5, Ccnb2, Cdc6, Cdk1, Clec4e, Csf1r, Csrp2, Fcer1a, Fes, Fkbp9, Fpr-rs4, Haspin, Kif20a, Kif4, Prtn3, Ptpro, Rrm1, Rrm2, Tnfaip2 (PMID 17056531)
- Bcl2, Fos, Jun (PMID 8970189)

The compound results in increased expression of protein:
- Bcl2, Fos, Jun (PMID 8970189)

The compound results in decreased activity of protein:
- Myc (PMID 8970189)

The compound results in decreased expression of mRNA:
- Myc (PMID 8970189)

Effects on cell and tissue processes:
- Calcitriol inhibits the reaction [the compound results in increased apoptotic process], in Embryo, Mammalian, Fibroblasts (PMID 12791509)
- the compound results in increased apoptotic process, in Embryo, Mammalian, Fibroblasts (PMID 12791509)
- the compound inhibits the reaction [INS protein results in increased establishment of protein localization to plasma membrane], in 3T3-L1 Cells (PMID 30591588)
- the compound inhibits the reaction [[INS protein results in increased establishment of protein localization to plasma membrane] which affects the localization of SLC2A4 protein], in 3T3-L1 Cells (PMID 30591588)

Compound: Tocopherols (MeSH D024505)
